Candidate Homo sapiens genes, from OCR of the figure and alias matching: ATR, ATM, BAX, BID, BRCA2

Caption: Schematic of the fundamental aspects of the DNA damage response pathway. DNA damage triggers activation of ATM and ATR, which in turn activate p53, CHK1 and CHK2. Activated p53 signals an apoptotic pathway through BAX and caspase-3-mediated PARP cleavage. p53 also signals through p21, cyclin-CDK and RB protein to cause cell cycle arrest. CHK1 and CHK2 can signal through BRCA2 to trigger DNA repair, or through the inhibition of cdc25 to cause cell cycle arrest. CHK1 and CHK2 are also able to activate p53. All signaling events in the DNA damage response ultimately serve to increase genomic stability in the cell.
Paper: Sphingolipids in the DNA Damage Response. Brittany Carroll, et al. Adv Biol Regul. ;58:38-52. PMC4425997, Figure 1
Pathway figure: The fundamental aspects of the DNA damage response pathway
